6-cis-tridecenoyl-CoA (cpd35701) in ModelSEED biochemistry

formula C34H54N7O17P3S, charge -4, mass 957.819; SMILES CCCCCC/C=C\CCCCC(=O)SCCNC(=O)CCNC(=O)[C@H](O)C(C)(C)COP(=O)([O-])OP(=O)([O-])OC[C@H]1O[C@@H](n2cnc3c(N)ncnc32)[C@H](O)[C@@H]1OP(=O)([O-])[O-]; InChIKey UUIVZEBYPBPKLL-DXAZUOFZSA-J

Synonyms: 6Z-tridecenoyl-CoA

MetaCyc CPD-15637

Formed in:
- 2 H2O + 2 NAD + 2 O2 + 2 CoA + 10-cis-heptadecenoyl-CoA => 2 NADH + 2 Acetyl-CoA + 2 H2O2 + 2 H+ + 6-cis-tridecenoyl-CoA (rxn42252)
Consumed in:
- O2 + 6-cis-tridecenoyl-CoA => H2O2 + 2-trans,6-cis-tridecadienoyl-CoA (rxn48534)